MNXR173954: 2-keto-isovalerate dehydrogenase (lipoamide)

Reaction: an [apo BCAA dehydrogenase E2 protein] N6-S-[2-methylpropanoyl]dihydrolipoyl-L-lysine + CO2 = BCAA-dehydrogenase-lipoyl + 3-methyl-2-oxobutanoate
Mass and charge balanced.
Compounds:
- an [apo BCAA dehydrogenase E2 protein] N6-S-[2-methylpropanoyl]dihydrolipoyl-L-lysine (MNXM10776; metacycM:BCAA-dehydrogenase-2MP-DH-lipoyl), C19H34N2O3S2*2, charge 0, SMILES [*]CC(=O)[C@H](CCCCNC(=O)CCCCC(S)CCSC(=O)C(C)C)N[*]
- CO2 (MNXM13; chebi:16526), CO2, charge 0, SMILES O=C=O
- BCAA-dehydrogenase-lipoyl (MNXM727568; seedM:cpd22419), C15H27N2O2S2*2, charge 1, SMILES [*]CC(=O)[C@H](CCCCNC(=O)CCCC[C@H]1CCSS1)[NH2+][*]
- 3-methyl-2-oxobutanoate (MNXM732866; chebi:11851), C5H7O3, charge -1, SMILES CC(C)C(=O)C(=O)[O-]
EC numbers: 1.2.4.4 (3-methyl-2-oxobutanoate dehydrogenase (2-methylpropanoyl-transferring))

The same reaction in each source database:
- ModelSEED rxn17206 (2-keto-isovalerate dehydrogenase (lipoamide); 1.2.4.4-RXN.c): H+ + 3-Methyl-2-oxobutanoate + BCAA-dehydrogenase-lipoyl = CO2 + BCAA-dehydrogenase-2MP-DH-lipoyl
- ModelSEED rxn17207 (2-keto-isovalerate dehydrogenase (lipoamide); 1.2.4.4-RXN.m): H+ + 3-Methyl-2-oxobutanoate + BCAA-dehydrogenase-lipoyl = CO2 + BCAA-dehydrogenase-2MP-DH-lipoyl
